Relations of Homo sapiens SLC38A4 in Recon X, through Pathway Commons
Pathway Commons derived these pairs by rule from the database's reactions. Any PMIDs belong to those reactions, and may not test the pair.

SLC38A4 catalyses a step that follows the step catalysed by ABCA1 [PMID 200, 1348489, 1376926, 7534987, 8954799, 10391915 and 13 more]; ACE2 [PMID 1348489, 7534987, 8954799, 10747860, 10891391, 10930503 and 10 more]; ANPEP [PMID 6126478, 10747860, 10891391, 10930503, 11325958, 11342143 and 1 more]; ATP1A1 [PMID 1348489, 1376926, 7534987, 8833915, 8954799, 9159180 and 12 more]; ATP1A2 [PMID 1348489, 1376926, 7534987, 8833915, 8954799, 9159180 and 12 more]; ATP1A3 [PMID 1348489, 1376926, 7534987, 8833915, 8954799, 9159180 and 12 more]; ATP1A4 [PMID 1348489, 1376926, 7534987, 8833915, 8954799, 9159180 and 12 more]; ATP1B1 [PMID 1348489, 1376926, 7534987, 8833915, 8954799, 9159180 and 12 more]; ATP1B2 [PMID 1348489, 1376926, 7534987, 8833915, 8954799, 9159180 and 12 more]; ATP1B3 [PMID 1348489, 1376926, 7534987, 8833915, 8954799, 9159180 and 12 more]; ATP1B4 [PMID 1348489, 1376926, 7534987, 8833915, 8954799, 9159180 and 12 more]; BTD [PMID 1348489, 7509806, 7534987, 8001986, 8954799, 11342143 and 6 more]; CPA1 [PMID 1309362, 1348489, 1376926, 1800960, 7534987, 8954799 and 9 more]; CPA2 [PMID 1309362, 1348489, 1376926, 1800960, 7534987, 8954799 and 9 more]; CPA6 [PMID 1309362, 1348489, 1376926, 1800960, 7534987, 8954799 and 9 more]; LAP3 [PMID 6126478, 10747860, 10891391, 10930503, 11325958, 11342143 and 1 more]; SLC12A1 [PMID 1348489, 1376926, 7534987, 7629105, 8640224, 8954799 and 14 more]; SLC13A1 [PMID 1348489, 1376926, 7534987, 8954799, 10391915, 10747860 and 11 more]; SLC13A2 [PMID 1348489, 1376926, 7534987, 8946005, 8954799, 8967342 and 13 more]; SLC13A3 [PMID 1348489, 1376926, 7534987, 8954799, 10099705, 10391915 and 11 more]; SLC13A4 [PMID 1348489, 1376926, 7534987, 8954799, 10391915, 10535998 and 11 more]; SLC13A5 [PMID 1348489, 1376926, 7534987, 8946005, 8954799, 8967342 and 13 more]; SLC16A10 [PMID 1348489, 7534987, 8954799, 10747860, 10891391, 10930503 and 10 more]; SLC17A1 [PMID 1348489, 1376926, 7534987, 8815811, 8954799, 10391915 and 13 more]; SLC17A2 [PMID 1348489, 1376926, 7534987, 8815811, 8954799, 10391915 and 13 more].
SLC38A4 catalyses a step that follows the step catalysed by SLC17A3 [PMID 1348489, 1376926, 7534987, 8815811, 8954799, 10391915 and 13 more]; SLC17A4 [PMID 1348489, 1376926, 7534987, 8815811, 8954799, 10391915 and 13 more]; SLC1A4 [PMID 1348489, 7534987, 8954799, 10747860, 10891391, 10930503 and 10 more]; SLC1A5 [PMID 1348489, 7534987, 8954799, 10747860, 10891391, 10930503 and 8 more]; SLC20A1 [PMID 1348489, 1376926, 7534987, 8815811, 8954799, 10391915 and 13 more]; SLC23A1 [PMID 1348489, 1376926, 7534987, 8954799, 10391915, 10471399 and 14 more]; SLC24A2 [PMID 1348489, 1376926, 7534987, 8954799, 9478004, 10391915 and 15 more]; SLC24A3 [PMID 1348489, 1376926, 7534987, 8954799, 9478004, 10391915 and 15 more]; SLC27A2 [PMID 1348489, 1376926, 7534987, 8954799, 10391915, 10479480 and 12 more]; SLC27A3 [PMID 1348489, 1376926, 7534987, 8954799, 9878842, 10391915 and 12 more]; SLC27A4 [PMID 1348489, 1376926, 7534987, 8954799, 9878842, 10391915 and 12 more]; SLC27A5 [PMID 1348489, 1376926, 7534987, 8954799, 10391915, 10479480 and 12 more]; SLC32A1 [PMID 10747860, 10891391, 10930503, 11325958, 11342143, 11414754 and 2 more]; SLC34A2 [PMID 1348489, 1376926, 7534987, 8815811, 8954799, 10391915 and 13 more]; SLC34A3 [PMID 1348489, 1376926, 7534987, 8815811, 8954799, 10391915 and 13 more]; SLC36A1 [PMID 1348489, 7534987, 8954799, 10747860, 10891391, 10930503 and 9 more]; SLC38A3 [PMID 1348489, 1376926, 7534987, 8954799, 10391915, 10747860 and 12 more]; SLC38A5 [PMID 1348489, 1376926, 7534987, 8954799, 10391915, 10747860 and 12 more]; SLC3A1 [PMID 1348489, 1376926, 7534987, 8954799, 10391915, 10747860 and 13 more]; SLC3A2 [PMID 200, 1348489, 1376926, 7534987, 8954799, 10391915 and 18 more]; SLC43A1 [PMID 1348489, 1376926, 7534987, 8954799, 10391915, 10891391 and 10 more]; SLC43A2 [PMID 1348489, 1376926, 7534987, 8954799, 10391915, 10747860 and 13 more]; SLC4A10 [PMID 1348489, 1376926, 7534987, 8954799, 10391915, 10747860 and 10 more]; SLC4A7 [PMID 1348489, 1376926, 7534987, 8954799, 10391915, 10747860 and 12 more]; SLC4A8 [PMID 1348489, 1376926, 7534987, 8954799, 10391915, 10747860 and 10 more].
SLC38A4 catalyses a step that follows the step catalysed by SLC5A1 [PMID 1348489, 1372904, 1376926, 2490366, 7534987, 7537337 and 23 more]; SLC5A10 [PMID 1348489, 1372904, 1376926, 1415574, 7534987, 7537337 and 18 more]; SLC5A11 [PMID 1348489, 1372904, 1376926, 7534987, 7537337, 7789985 and 16 more]; SLC5A12 [PMID 1348489, 1372904, 1376926, 1415574, 7534987, 7537337 and 18 more]; SLC5A2 [PMID 1348489, 1372904, 1376926, 1415574, 7534987, 7537337 and 18 more]; SLC5A3 [PMID 1348489, 1372904, 1376926, 1415574, 2490366, 7534987 and 29 more]; SLC5A5 [PMID 1348489, 1372904, 1376926, 2490366, 7534987, 7537337 and 23 more]; SLC5A7 [PMID 1348489, 1376926, 7534987, 8954799, 10391915, 10747860 and 12 more]; SLC5A9 [PMID 1348489, 1372904, 1376926, 1415574, 7534987, 7537337 and 19 more]; SLC6A1 [PMID 1348489, 1376926, 7534987, 8954799, 10391915, 10747860 and 10 more]; SLC6A11 [PMID 1348489, 1376926, 7534987, 8954799, 10391915, 10747860 and 10 more]; SLC6A12 [PMID 1348489, 1376926, 7534987, 8954799, 10391915, 10747860 and 10 more]; SLC6A13 [PMID 1348489, 1376926, 7534987, 8954799, 10391915, 10747860 and 10 more]; SLC6A2 [PMID 1348489, 1376926, 7534987, 8954799, 10391915, 10747860 and 10 more]; SLC6A3 [PMID 1348489, 1376926, 7534987, 8954799, 10391915, 10747860 and 10 more]; SLC6A4 [PMID 1348489, 1376926, 7534987, 8954799, 10391915, 10747860 and 10 more]; SLC6A5 [PMID 1348489, 1376926, 7534987, 8954799, 10391915, 10747860 and 10 more]; SLC6A6 [PMID 1348489, 1376926, 7534987, 8954799, 10391915, 10747860 and 10 more]; SLC6A7 [PMID 1348489, 1376926, 7534987, 8954799, 10391915, 10747860 and 10 more]; SLC6A8 [PMID 1348489, 1376926, 7534987, 8954799, 10391915, 10747860 and 10 more]; SLC7A10 [PMID 1348489, 7534987, 8954799, 10734121, 10747860, 10863037 and 9 more]; SLC7A5 [PMID 1348489, 1376926, 7534987, 8954799, 10391915, 10747860 and 12 more]; SLC7A6 [PMID 1348489, 1376926, 7534987, 8954799, 10391915, 10747860 and 12 more]; SLC7A7 [PMID 1348489, 7534987, 8954799, 11342143, 11414754, 11546643 and 5 more]; SLC7A8 [PMID 200, 1348489, 1376926, 7534987, 8954799, 10391915 and 15 more].
SLC38A4 catalyses a step that follows the step catalysed by SLC7A9 [PMID 1348489, 1376926, 7534987, 8954799, 10391915, 10747860 and 13 more]; SLC8A2 [PMID 1348489, 1376926, 2484986, 7534987, 8954799, 10391915 and 11 more]; SLC9A1 [PMID 1348489, 1376926, 2536298, 2581505, 7534987, 7631746 and 18 more]; SLC9A2 [PMID 1348489, 1376926, 2536298, 2581505, 7534987, 7631746 and 18 more]; SLC9A3 [PMID 1348489, 1376926, 2536298, 2581505, 7534987, 7631746 and 18 more]; SLC9A4 [PMID 1348489, 1376926, 2536298, 2581505, 7534987, 7631746 and 18 more]; TPSAB1 [PMID 1348489, 1376926, 1800960, 7534987, 8954799, 10391915 and 8 more]; TPSB2 [PMID 1348489, 1376926, 1800960, 7534987, 8954799, 10391915 and 8 more]; TPSD1 [PMID 1348489, 1376926, 1800960, 7534987, 8954799, 10391915 and 8 more].
SLC38A4 catalyses a step that precedes the step catalysed by ABCA1 [PMID 200, 1348489, 1376926, 7534987, 8954799, 10391915 and 13 more]; ACE2 [PMID 1348489, 7534987, 8954799, 10747860, 10891391, 10930503 and 10 more]; ACY3 [PMID 8252036, 10747860, 10837925, 10891391, 10930503, 11325958 and 2 more]; ALDH1A3 [PMID 6884990, 10747860, 10891391, 10930503, 11325958, 11342143 and 2 more]; ALDH3A1 [PMID 6884990, 10747860, 10891391, 10930503, 11325958, 11342143 and 2 more]; ALDH3B1 [PMID 6884990, 10747860, 10891391, 10930503, 11325958, 11342143 and 2 more]; ALDH3B2 [PMID 6884990, 10747860, 10891391, 10930503, 11325958, 11342143 and 2 more]; ARG1 [PMID 1008818, 1348489, 7534987, 8954799, 11342143, 11414754 and 4 more]; ASL [PMID 1348489, 3463959, 7534987, 8954799, 11342143, 11414754 and 6 more]; ASNS [PMID 2564390, 2886907, 10747860, 10891391, 10930503, 11325958 and 2 more]; ATP1A1 [PMID 1348489, 1376926, 7534987, 8833915, 8954799, 9159180 and 12 more]; ATP1A2 [PMID 1348489, 1376926, 7534987, 8833915, 8954799, 9159180 and 12 more]; ATP1A3 [PMID 1348489, 1376926, 7534987, 8833915, 8954799, 9159180 and 12 more]; ATP1A4 [PMID 1348489, 1376926, 7534987, 8833915, 8954799, 9159180 and 12 more]; ATP1B1 [PMID 1348489, 1376926, 7534987, 8833915, 8954799, 9159180 and 12 more]; ATP1B2 [PMID 1348489, 1376926, 7534987, 8833915, 8954799, 9159180 and 12 more]; ATP1B3 [PMID 1348489, 1376926, 7534987, 8833915, 8954799, 9159180 and 12 more]; ATP1B4 [PMID 1348489, 1376926, 7534987, 8833915, 8954799, 9159180 and 12 more]; BAAT [PMID 10747860, 10891391, 10930503, 11325958, 11342143, 11414754 and 1 more]; BCAT1 [PMID 1348489, 1376926, 6933702, 7534987, 8954799, 9165094 and 9 more]; CAD [PMID 6469715, 10347152, 10747860, 10891391, 10930503, 11325958 and 2 more]; CNDP1 [PMID 1348489, 4919261, 6993048, 7534987, 8954799, 10747860 and 11 more]; CNDP2 [PMID 964683, 1348489, 1376926, 4074331, 4919261, 6993048 and 15 more]; CTPS2 [PMID 10747860, 10891391, 10930503, 11325958, 11342143, 11414754]; DPEP1 [PMID 964683, 1348489, 1376926, 4074331, 7534987, 8954799 and 11 more].
SLC38A4 catalyses a step that precedes the step catalysed by ENPP1 [PMID 3741411, 6884990, 10747860, 10884298, 10891391, 10930503 and 6 more]; FAM227B [PMID 448355, 487087, 11342143, 11414754]; GALK1 [PMID 448355, 487087, 11342143, 11414754]; GATM [PMID 1348489, 7534987, 8547310, 8954799, 10747860, 10891391 and 8 more]; GFPT1 [PMID 1460020, 10198162, 10747860, 10891391, 10930503, 11325958 and 3 more]; GFPT2 [PMID 1460020, 10198162, 10747860, 10891391, 10930503, 11325958 and 3 more]; GGT1 [PMID 1348489, 7534987, 8954799, 10747860, 10891391, 10930503 and 8 more]; GMPS [PMID 10747860, 10891391, 10930503, 11325958, 11342143, 11414754]; GNMT [PMID 10747860, 10843803, 10891391, 10930503, 11325958, 11342143 and 2 more]; GOT1 [PMID 1348489, 7534987, 8954799, 10747860, 10891391, 10930503 and 7 more]; GPT [PMID 1348489, 7534987, 8954799, 10747860, 10891391, 10930503 and 8 more]; GPT2 [PMID 1348489, 7534987, 8954799, 10747860, 10891391, 10930503 and 8 more]; GSS [PMID 10747860, 10891391, 10930503, 11325958, 11342143, 11414754]; HAL [PMID 8530107, 11342143, 11414754]; HDC [PMID 11342143, 11414754, 14466899]; LAP3 [PMID 1348489, 1376926, 1908238, 1931152, 7534987, 8954799 and 9 more]; NADSYN1 [PMID 10747860, 10891391, 10930503, 11325958, 11342143, 11414754]; NME1 [PMID 1296212, 3003500, 4762917, 4797019, 4822504, 5059882 and 7 more]; NME1-NME2 [PMID 1296212, 3003500, 4762917, 4797019, 4822504, 5059882 and 7 more]; NME2 [PMID 1296212, 3003500, 4762917, 4797019, 4822504, 5059882 and 7 more]; NME3 [PMID 1296212, 3003500, 4762917, 4797019, 4822504, 5059882 and 7 more]; NME4 [PMID 1296212, 3003500, 4762917, 4797019, 4822504, 5059882 and 7 more]; NME5 [PMID 1296212, 3003500, 4762917, 4797019, 4822504, 5059882 and 7 more]; NME6 [PMID 1296212, 3003500, 4762917, 4797019, 4822504, 5059882 and 7 more]; NME7 [PMID 1296212, 3003500, 4762917, 4797019, 4822504, 5059882 and 7 more].
SLC38A4 catalyses a step that precedes the step catalysed by NOS3 [PMID 1348489, 7534987, 7545544, 7558036, 8954799, 11342143 and 5 more]; NUDT12 [PMID 3741411, 6884990, 10747860, 10884298, 10891391, 10930503 and 6 more]; OGDH [PMID 1348489, 3298976, 4074362, 7534987, 8954799, 10747860 and 9 more]; OGDHL [PMID 1348489, 3298976, 4074362, 7534987, 8954799, 10747860 and 9 more]; PAH [PMID 1348489, 7534987, 8954799, 9450897, 10727395, 10747860 and 9 more]; PEPD [PMID 2317925, 10747860, 10891391, 10930503, 11325958, 11342143 and 4 more]; PKLR [PMID 1296212, 3003500, 4762917, 4797019, 4822504, 5059882 and 7 more]; PKM [PMID 1296212, 3003500, 4762917, 4797019, 4822504, 5059882 and 7 more]; PLD2 [PMID 10747860, 10891391, 10930503, 11182251, 11325958, 11342143 and 1 more]; PLPBP [PMID 1348489, 7534987, 8954799, 10747860, 10891391, 10930503 and 7 more]; PPAT [PMID 8106516, 8380692, 9108165, 10747860, 10891391, 10930503 and 3 more]; PRODH2 [PMID 10192398, 10747860, 10891391, 10930503, 11325958, 11342143 and 2 more]; PTDSS1 [PMID 10747860, 10891391, 10930503, 11325958, 11342143, 11414754]; PTDSS2 [PMID 10747860, 10891391, 10930503, 11325958, 11342143, 11414754]; SDS [PMID 2674117, 10747860, 10891391, 10930503, 11325958, 11342143 and 1 more]; SHMT1 [PMID 8505317, 8611185, 9038835, 10747860, 10891391, 10930503 and 3 more]; SLC12A1 [PMID 1348489, 1376926, 7534987, 7629105, 8640224, 8954799 and 14 more]; SLC13A1 [PMID 1348489, 1376926, 7534987, 8954799, 10391915, 10747860 and 11 more]; SLC13A2 [PMID 1348489, 1376926, 7534987, 8946005, 8954799, 8967342 and 13 more]; SLC13A3 [PMID 1348489, 1376926, 7534987, 8954799, 10099705, 10391915 and 11 more]; SLC13A4 [PMID 1348489, 1376926, 7534987, 8954799, 10391915, 10535998 and 11 more]; SLC13A5 [PMID 1348489, 1376926, 7534987, 8946005, 8954799, 8967342 and 13 more]; SLC16A10 [PMID 1348489, 7534987, 8954799, 10747860, 10891391, 10930503 and 10 more]; SLC17A1 [PMID 1348489, 1376926, 7534987, 8815811, 8954799, 10391915 and 13 more]; SLC17A2 [PMID 1348489, 1376926, 7534987, 8815811, 8954799, 10391915 and 13 more].
SLC38A4 catalyses a step that precedes the step catalysed by SLC17A3 [PMID 1348489, 1376926, 7534987, 8815811, 8954799, 10391915 and 13 more]; SLC17A4 [PMID 1348489, 1376926, 7534987, 8815811, 8954799, 10391915 and 13 more]; SLC1A4 [PMID 1348489, 7534987, 8954799, 10747860, 10891391, 10930503 and 10 more]; SLC1A5 [PMID 1348489, 7534987, 8954799, 10747860, 10891391, 10930503 and 8 more]; SLC20A1 [PMID 1348489, 1376926, 7534987, 8815811, 8954799, 10391915 and 13 more]; SLC23A1 [PMID 1348489, 1376926, 7534987, 8954799, 10391915, 10471399 and 14 more]; SLC24A2 [PMID 1348489, 1376926, 7534987, 8954799, 9478004, 10391915 and 15 more]; SLC24A3 [PMID 1348489, 1376926, 7534987, 8954799, 9478004, 10391915 and 15 more]; SLC25A15 [PMID 1348489, 7534987, 8954799, 11342143, 11414754, 11591158 and 4 more]; SLC25A2 [PMID 1348489, 7534987, 8954799, 11342143, 11414754, 11591158 and 4 more]; SLC27A2 [PMID 1348489, 1376926, 7534987, 8954799, 10391915, 10479480 and 12 more]; SLC27A3 [PMID 1348489, 1376926, 7534987, 8954799, 9878842, 10391915 and 12 more]; SLC27A4 [PMID 1348489, 1376926, 7534987, 8954799, 9878842, 10391915 and 12 more]; SLC27A5 [PMID 1348489, 1376926, 7534987, 8954799, 10391915, 10479480 and 12 more]; SLC32A1 [PMID 10747860, 10891391, 10930503, 11325958, 11342143, 11414754 and 2 more]; SLC34A2 [PMID 1348489, 1376926, 7534987, 8815811, 8954799, 10391915 and 13 more]; SLC34A3 [PMID 1348489, 1376926, 7534987, 8815811, 8954799, 10391915 and 13 more]; SLC36A1 [PMID 1348489, 7534987, 8954799, 10747860, 10891391, 10930503 and 9 more]; SLC38A3 [PMID 1348489, 1376926, 7534987, 8954799, 10391915, 10747860 and 12 more]; SLC38A5 [PMID 1348489, 1376926, 7534987, 8954799, 10391915, 10747860 and 12 more]; SLC3A1 [PMID 1348489, 1376926, 7534987, 8954799, 10391915, 10747860 and 13 more]; SLC3A2 [PMID 200, 1348489, 1376926, 7534987, 8954799, 10391915 and 18 more]; SLC43A1 [PMID 1348489, 1376926, 7534987, 8954799, 10391915, 10891391 and 10 more]; SLC43A2 [PMID 1348489, 1376926, 7534987, 8954799, 10391915, 10747860 and 13 more]; SLC4A10 [PMID 1348489, 1376926, 7534987, 8954799, 10391915, 10747860 and 10 more].
SLC38A4 catalyses a step that precedes the step catalysed by SLC4A7 [PMID 1348489, 1376926, 7534987, 8954799, 10391915, 10747860 and 12 more]; SLC4A8 [PMID 1348489, 1376926, 7534987, 8954799, 10391915, 10747860 and 10 more]; SLC5A1 [PMID 1348489, 1372904, 1376926, 2490366, 7534987, 7537337 and 23 more]; SLC5A10 [PMID 1348489, 1372904, 1376926, 1415574, 7534987, 7537337 and 18 more]; SLC5A11 [PMID 1348489, 1372904, 1376926, 7534987, 7537337, 7789985 and 16 more]; SLC5A12 [PMID 1348489, 1372904, 1376926, 1415574, 7534987, 7537337 and 18 more]; SLC5A2 [PMID 1348489, 1372904, 1376926, 1415574, 7534987, 7537337 and 18 more]; SLC5A3 [PMID 1348489, 1372904, 1376926, 1415574, 2490366, 7534987 and 29 more]; SLC5A5 [PMID 1348489, 1372904, 1376926, 2490366, 7534987, 7537337 and 23 more]; SLC5A7 [PMID 1348489, 1376926, 7534987, 8954799, 10391915, 10747860 and 12 more]; SLC5A9 [PMID 1348489, 1372904, 1376926, 1415574, 7534987, 7537337 and 19 more]; SLC6A1 [PMID 1348489, 1376926, 7534987, 8954799, 10391915, 10747860 and 10 more]; SLC6A11 [PMID 1348489, 1376926, 7534987, 8954799, 10391915, 10747860 and 10 more]; SLC6A12 [PMID 1348489, 1376926, 7534987, 8954799, 10391915, 10747860 and 10 more]; SLC6A13 [PMID 1348489, 1376926, 7534987, 8954799, 10391915, 10747860 and 10 more]; SLC6A2 [PMID 1348489, 1376926, 7534987, 8954799, 10391915, 10747860 and 10 more]; SLC6A3 [PMID 1348489, 1376926, 7534987, 8954799, 10391915, 10747860 and 10 more]; SLC6A4 [PMID 1348489, 1376926, 7534987, 8954799, 10391915, 10747860 and 10 more]; SLC6A5 [PMID 1348489, 1376926, 7534987, 8954799, 10391915, 10747860 and 10 more]; SLC6A6 [PMID 1348489, 1376926, 7534987, 8010975, 8954799, 10391915 and 11 more]; SLC6A7 [PMID 1348489, 1376926, 7534987, 8954799, 10391915, 10747860 and 10 more]; SLC6A8 [PMID 1348489, 1376926, 7534987, 8954799, 10391915, 10747860 and 10 more]; SLC7A10 [PMID 1348489, 7534987, 8954799, 10734121, 10747860, 10863037 and 9 more]; SLC7A5 [PMID 1348489, 1376926, 7534987, 8954799, 10391915, 10747860 and 12 more]; SLC7A6 [PMID 1348489, 1376926, 7534987, 8954799, 10391915, 10747860 and 12 more].
SLC38A4 catalyses a step that precedes the step catalysed by SLC7A7 [PMID 1348489, 7534987, 8954799, 11342143, 11414754, 11546643 and 5 more]; SLC7A8 [PMID 200, 1348489, 1376926, 7534987, 8954799, 10391915 and 15 more]; SLC7A9 [PMID 1348489, 1376926, 7534987, 8954799, 10391915, 10747860 and 13 more]; SLC8A2 [PMID 1348489, 1376926, 2484986, 7534987, 8954799, 10391915 and 11 more]; SLC9A1 [PMID 1348489, 1376926, 2536298, 2581505, 7534987, 7631746 and 18 more]; SLC9A2 [PMID 1348489, 1376926, 2536298, 2581505, 7534987, 7631746 and 18 more]; SLC9A3 [PMID 1348489, 1376926, 2536298, 2581505, 7534987, 7631746 and 18 more]; SLC9A4 [PMID 1348489, 1376926, 2536298, 2581505, 7534987, 7631746 and 18 more]; SLC9A7 [PMID 1348489, 1376926, 7534987, 8954799, 10391915, 10747860 and 11 more]; SLC9A8 [PMID 1348489, 1376926, 7534987, 8954799, 10391915, 10747860 and 11 more]; SPTLC1 [PMID 10747860, 10891391, 10930503, 11325958, 11342143, 11414754]; SPTLC2 [PMID 10747860, 10891391, 10930503, 11325958, 11342143, 11414754]; SUOX [PMID 1348489, 7515853, 7534987, 8954799, 11125020, 11342143 and 5 more]; TPP1 [PMID 3293467, 4778946, 6746633, 7171621, 10747860, 10891391 and 4 more].
SLC38A4 controls transport of the chemical L-alanine [PMID 1348489, 7534987, 8954799, 10747860, 10891391, 10930503 and 7 more]; L-argininium(1+) [PMID 1348489, 7534987, 8954799, 11342143, 11414754, 11591158 and 3 more]; L-asparagine [PMID 10747860, 10891391, 10930503, 11325958, 11342143, 11414754]; L-glutamine [PMID 10747860, 10891391, 10930503, 11325958, 11342143, 11414754]; L-histidine [PMID 11342143, 11414754]; L-leucine [PMID 1348489, 1376926, 7534987, 8954799, 10391915, 10891391 and 7 more]; L-lysinium(1+) [PMID 1348489, 7534987, 8954799, 11342143, 11414754, 11591158 and 3 more]; L-phenylalanine [PMID 1348489, 7534987, 8954799, 10747860, 10891391, 10930503 and 7 more]; L-proline [PMID 10747860, 10891391, 10930503, 11325958, 11342143, 11414754]; L-serine [PMID 10747860, 10891391, 10930503, 11325958, 11342143, 11414754]; Sodium [PMID 1348489, 1376926, 7534987, 8954799, 10391915, 10747860 and 9 more]; glycine [PMID 10747860, 10891391, 10930503, 11325958, 11342143, 11414754].